Complex: Ags3-Lkb1-Gnai3 complex
Species: Rattus norvegicus
Database: CORUM
Description: At the time of annotation, the additional member Lkb1 (Stk11) of the protein complex was not found in the UniProt database.
Functions: G-protein coupled receptor signaling pathway
Purification: pull down
Reference: PMID 12719437

Subunits (2):
- Gnai3 (G protein subunit alpha i3): Guanine nucleotide-binding protein G
- Gpsm1 (G-protein signaling modulator 1): G-protein-signaling modulator 1
